MNXR207117: reaction in the MetaNetX namespace

Reaction: 10fthf5glu[c] (MNXM1563635) + NADP(+) (MNXM5) = 3-Oxotetradecanoyl-ACP (MNXM1563651) + NADPH (MNXM738702)
Not balanced or not checked.
Compounds:
- 10fthf5glu[c] (MNXM1563635; vmhM:HC01335), C14H27O2S*, charge 0, SMILES [*]SC(=O)C[C@H](O)CCCCCCCCCCC
- NADP(+) (MNXM5; chebi:58349), C21H25N7O17P3, charge -3, SMILES NC(=O)C1=CC=C[N+]([C@@H]2O[C@H](COP(=O)([O-])OP(=O)([O-])OC[C@H]3O[C@@H](N4C=NC5=C4N=CN=C5N)[C@H](OP(=O)([O-])[O-])[C@@H]3O)[C@@H](O)[C@H]2O)=C1
- 3-Oxotetradecanoyl-ACP (MNXM1563651; vmhM:HC01602), C14H25O2S*, charge 0, SMILES [*]SC(=O)CC(=O)CCCCCCCCCCC
- NADPH (MNXM738702; chebi:57783), C21H26N7O17P3, charge -4, SMILES NC(=O)C1=CN([C@@H]2O[C@H](COP(=O)([O-])OP(=O)([O-])OC[C@H]3O[C@@H](N4C=NC5=C4N=CN=C5N)[C@H](OP(=O)([O-])[O-])[C@@H]3O)[C@@H](O)[C@H]2O)C=CC1

The same reaction in each source database:
- VMH r0701: Nicotinamide adenine dinucleotide phosphate + 10fthf5glu[c] => Nicotinamide adenine dinucleotide phosphate - reduced + 3-Oxotetradecanoyl-ACP
